Curated chemical-gene interactions, Comparative Toxicogenomics Database
Organism: Oryctolagus cuniculus

The compound results in decreased expression of mRNA:
- CYBB, NOS2, NOS3 (PMID 19207477)

The compound results in decreased expression of protein:
- CYBB, NOS2, NOS3 (PMID 19207477)

The compound results in decreased activity of protein:
- ALOX15 (PMID 10995031)
- DHRS11 (PMID 30926317)

The compound results in increased oxidation of protein:
- GAPDH (PMID 17559999)

Interactions in context:
- ALOX15 protein results in increased degradation of the compound (PMID 9448720)
- the compound inhibits the reaction [ALOX15 protein results in increased abundance of cholesteryl ester hydroperoxide] (PMID 9448720)
- the compound inhibits the reaction [ALOX15 protein results in increased degradation of alpha-Tocopherol] (PMID 9448720)
- the compound inhibits the reaction [PRL protein results in increased expression of CSN1S1 mRNA] (PMID 7648427, 8472863)
- the compound inhibits the reaction [PRL protein results in increased secretion of CSN1S1 protein] (PMID 8472863)
- the compound inhibits the reaction [[PYGM protein results in increased reduction of sodium arsenate] which results in increased chemical synthesis of arsenite] (PMID 17693424)

Effects on cell and tissue processes:
- CAT protein inhibits the reaction [[the compound affects the activity of GAPDH protein] which results in increased acylphosphatase activity] (PMID 17559999)
- Glutathione inhibits the reaction [[the compound affects the activity of GAPDH protein] which results in increased acylphosphatase activity] (PMID 17559999)
- [the compound affects the activity of GAPDH protein] which results in increased acylphosphatase activity (PMID 17559999)
- betadex affects the reaction [the compound inhibits the reaction [tert-Butylhydroperoxide results in increased lipid catabolic process]], in Erythrocytes (PMID 16620793)
- Cholesterol affects the reaction [the compound inhibits the reaction [tert-Butylhydroperoxide results in increased lipid catabolic process]], in Erythrocytes (PMID 16620793)
- methyl-beta-cyclodextrin affects the reaction [the compound inhibits the reaction [tert-Butylhydroperoxide results in increased lipid catabolic process]], in Erythrocytes (PMID 16620793)
- the compound inhibits the reaction [ALOX15 protein results in increased lipid catabolic process] (PMID 10995031)
- the compound inhibits the reaction [tert-Butylhydroperoxide results in increased lipid catabolic process], in Erythrocytes (PMID 16620793)
- the compound inhibits the reaction [ALOX15 protein results in increased lipoprotein lipid oxidation] (PMID 9448720)
- betadex affects the reaction [the compound inhibits the reaction [tert-Butylhydroperoxide results in increased reactive oxygen species biosynthetic process]], in Erythrocytes (PMID 16620793)
- methyl-beta-cyclodextrin affects the reaction [the compound inhibits the reaction [tert-Butylhydroperoxide results in increased reactive oxygen species biosynthetic process]], in Erythrocytes (PMID 16620793)
- the compound inhibits the reaction [tert-Butylhydroperoxide results in increased reactive oxygen species biosynthetic process], in Erythrocytes (PMID 16620793)

Compound: Quercetin (MeSH D011794)
